L-alanyl-[PCPII domain within AprJ NRPS] (cpd48582) in ModelSEED biochemistry

formula C17H32N4O9PR2S, charge 1; SMILES *[NH2+][C@@H](COP(=O)([O-])OCC(C)(C)[C@@H](O)C(=O)NCCC(=O)NCCSC(=O)[C@H](C)[NH3+])C(*)=O

MetaCyc Alanyl-PCP2-AprJ

Formed in:
- ATP + L-Alanine + a holo-PCPII domain within [AprJ NRPS] <=> PPi + AMP + L-alanyl-[PCPII domain within AprJ NRPS] (rxn58301)
Consumed in:
- S-Adenosyl-L-methionine + L-alanyl-[PCPII domain within AprJ NRPS] + apratoxin intermediate-[PCPI domain within AprJ NRPS] <=> S-Adenosyl-homocysteine + 2 H+ + a holo-PCPI domain within [AprJ NRPS] + apratoxin intermediate-[PCPII domain within AprJ NRPS] (rxn57750)